OptFlux repository model iAbaylyiV4: Exchange and demand reactions
Organism: Acinetobacter baylyi ADP1
121 reactions.

Boundary reactions, extraorganism, leaves the system: 4-guanidinobutanoate; guanosine; glycine; (r)-3-hydroxybutanoate; homoserine; beta-d-glucose; fumarate; l-asparagine; xanthine; d-galactarate; d-alanine; l-tryptophan; pyruvate; no3-; malate; suberate; l-arginine; betaine; choline; d-lactate; coniferyl aldehyde; co2; p-hydroxybenzoate; deoxyadenosine; ethylsalicylate; chlorogenate; deoxyinosine; caffeate; homoserine lactone; decanoate; 2-oxoglutarate; hexanoate; 4-hydroxybenzyl alcohol; l-tyrosine; inosine; shikimate; formate; quinate; salicylacetate; salicylate; sorbate; malonate; so3-2; ethane sulfonate; deoxyguanosine; d-glucarate; l-aspartate; adenosine; octane; cis,cis-muconate; 4-hydroxybenzylacetate; acetate; acetoacetate; no2-; l-lysine; octanoate; taurine; vanillate; adipate; l-glutamate; glycolate; uridine; l-threonine; urea; ethanol; thymidine; dodecanoate; benzylacetate; toluene; l-phenylalanine; 2,3-butanediol; purine; uracil; l-alanine; hexadecanoate; 4-aminobutyrate; 4-coumarate; ethanol-amine; nicotinamide nucleotide; cytosine; 2-aminobenzoate; l-ornithine; butanoate; fructose; 3,4-dihydroxyphenylpropionate; d-serine; d-aspartate; gluconate; l-methionine; pimelate; deoxyuridine; citrate; l-glutamine; cis-octadec-9-enoate; sebacate; cytidine; d-methionine; glycerol; tricarballylate; lactate; l-proline; glutarate; tetradecanoate; benzoate; l-carnitine; octadenoate; benzyl alcohol; cis-hexadec-7-enoate; pentanoate; propionate; deoxycytidine.

Boundary reactions, extraorganism, both ways: o2; na+; h2o; succinate; so42-; fe+2; nh4+; phosphate.

Boundary reactions, cytosol, both ways: h+.

Boundary reactions, cytosol, leaves the system: s-adenosyl-4-methylthio-2-oxobutanoate.